sodC
Escherichia coli K-12 MG1655, RegulonDB 14.5

Location: 1724134-1724655, reverse strand
Promoter sequences: the transcription start is the capital letter

Genes in order:
1. sodC (b1646): superoxide dismutase (Cu-Zn)

Transcription units:
- sodC, from promoter sodCp (sigma38), start -24 from sodC, sequence gtaagcacttttaggaatagccgccgttcaaaaatgtgtcactggtttacacttattcagGaatgcacaatgaacggaggt; activated by ppGpp. Strong evidence, PMID 8626323.
